Activation of the NFKB and JAK-STAT signaling pathways are crucial for proper antiviral response
How Rheumatoid Arthritis Can Result from Provocation of the Immune System by Microorganisms and Viruses. Marina I. Arleevskaya, et al. Front Microbiol. 2016;7:1296. PMC4987382, F2

Activation of the NF-κB and JAK-STAT signaling pathways are crucial for proper antiviral response. However, in case of infection, bacteria/viruses have a number of opportunities to inhibit both pathways: trigger NF-κB translocation from cytoplasm into the nuclei (1) through plasma membrane (2, bacteria) or endosomal (3, viruses) TLR activation; by activing various STAT family members that being important for the virus replication (4), by controlling STAT activation/translocation to the nucleus (5); and last but not least by reducing the activity of the suppressor of cytokine signaling-3 (SOCS3), a host negative regulator of the JAK/STAT pathway (6). Abbreviations: TLR, Toll like receptor; TIR, Toll/IL-1R; MyD88, myeloid differentiation primary response gene 88; NF-κB, nuclear factor kappa B; IkB – inhibitor of the NF-κB kinase; P – phosphate residue (activated form); Cytokine R, a cytokine receptor with β1 and β2 subunits; JAK, Janus tyrosine kinase familly; STAT, signal transducer and activator of transcription family; SOCS3, suppressor of cytokine signaling 3.
